Reaction: (6aS,11aS)-4-dimethylallyl-3,6a,9-trihydroxypterocarpan + Reduced flavin + O2 = Flavin + glyceollin I + 2 H2O
Not balanced or not checked.
Compounds:
- (6aS,11aS)-4-dimethylallyl-3,6a,9-trihydroxypterocarpan (MNXM2162; chebi:50036), C20H20O5, charge 0, SMILES CC(C)=CCC1=C2OC[C@@]3(O)C4=C(C=C(O)C=C4)O[C@H]3C2=CC=C1O
- Reduced flavin (MNXM728242; seedM:cpd21035), C12H11N4O2*, charge 0, SMILES [*]N1C2=CC(C)=C(C)C=C2NC2C(=O)NC(=O)N=C21
- O2 (MNXM735438; chebi:15379), O2, charge 0, SMILES O=O
- Flavin (MNXM729101; seedM:cpd11630), C12H9N4O2*, charge 0, SMILES [*]N1C2=CC(C)=C(C)C=C2N=C2C(=O)NC(=O)N=C21
- glyceollin I (MNXM734168; chebi:16470), C20H18O5, charge 0, SMILES CC1(C)C=CC2=C(C=CC3=C2OC[C@@]2(O)C4=C(C=C(O)C=C4)O[C@@H]32)O1
- H2O (WATER; mnx:WATER), H2O, charge 0, SMILES [H]O[H]

The same reaction in each source database:
- ModelSEED: O2 + 4-Dimethylallylglycinol + Reduced flavin = 2 H2O + H+ + Glyceollin + Flavin

Names: glyceollin synthase
EC numbers: 1.14.14.135 (glyceollin synthase)
Source identifiers: ModelSEED rxn44520
MetaNetX MNXR185776
